Organism: Homo sapiens
Source: UniProt keyword, keyword

Members (41):
1. ALS2, ANG, ANXA11, ATXN2, C9orf72, CCNF, CHCHD10, CHMP2B, CYLD, DAO, DCTN1, ELP3, ERBB4, FGGY, FIG4, FUS, HNRNPA1, KIF5A, LRP12, MATR3, NEFH, NEK1, OPTN, PFN1, PRPH, SETX, SIGMAR1, SOD1, SPG11, SPTLC1, SQSTM1, TARDBP, TBK1, TIA1, TMEM106B, TRPM7, TUBA4A, UBQLN2, UBQLN4, VAPB, VCP

Category: Amyotrophic lateral sclerosis